A KEGG ortholog group

Reactions catalysed
- Hypoxanthine + NAD+ + H2O <=> Xanthine + NADH + H+ (R01768)
- Hypoxanthine + Oxygen + H2O <=> Xanthine + Hydrogen peroxide (R01769)
- Xanthine + NAD+ + H2O <=> Urate + NADH + H+ (R02103)
- Xanthine + H2O + Oxygen <=> Urate + Hydrogen peroxide (R02107)
- 1-Methylxanthine + H2O + Oxygen <=> 1-Methyluric acid + Hydrogen peroxide (R07942)
- 1,7-Dimethylxanthine + Oxygen + H2O <=> 1,7-Dimethyluric acid + Hydrogen peroxide (R07977)
- Theobromine + H2O + Oxygen <=> 3,7-Dimethyluric acid + Hydrogen peroxide (R07978)
- 7-Methylxanthine + Oxygen + H2O <=> 7-Methyluric acid + Hydrogen peroxide (R07979)
- 6-Mercaptopurine + 2 H2O + 2 Oxygen <=> 6-Thiourate + 2 Hydrogen peroxide (R08235)
- Adenine + NAD+ + H2O <=> 8-Hydroxyadenine + NADH + H+ (R12987)
- 8-Hydroxyadenine + NAD+ + H2O <=> 2,8-Dihydroxyadenine + NADH + H+ (R12988)
- Adenine + H2O + Oxygen <=> 8-Hydroxyadenine + Hydrogen peroxide (R12989)
- 8-Hydroxyadenine + H2O + Oxygen <=> 2,8-Dihydroxyadenine + Hydrogen peroxide (R12990)

Pathways
- Purine metabolism (map00230)
- Caffeine metabolism (map00232)
- Drug metabolism - other enzymes (map00983)
- Metabolic pathways (map01100)
- Biosynthesis of secondary metabolites (map01110)
- Microbial metabolism in diverse environments (map01120)
- Nucleotide metabolism (map01232)
- Peroxisome (map04146)

Modules
- Purine degradation, xanthine => urea (M00546)
- Adenine ribonucleotide degradation, AMP => Urate (M00958)
- Guanine ribonucleotide degradation, GMP => Urate (M00959)

Diseases
- Xanthinuria (H00192)

Functional classification
- KEGG Orthology (KO) > Brite Hierarchies > Protein families: signaling and cellular processes > Exosome
- Enzymes > 1. Oxidoreductases > 1.17  Acting on CH or CH2 groups > 1.17.1  With NAD+ or NADP+ as acceptor > 1.17.1.4  xanthine dehydrogenase
- Enzymes > 1. Oxidoreductases > 1.17  Acting on CH or CH2 groups > 1.17.3  With oxygen as acceptor > 1.17.3.2  xanthine oxidase
- Exosome > Exosomal proteins > Exosomal proteins of breast milk

Name of this ortholog: xanthine dehydrogenase/oxidase
KEGG ortholog K00106
Symbol: XDH
EC: 1.17.1.4, 1.17.3.2

Genes in model organisms
- Homo sapiens (human): XDH
- Mus musculus (house mouse): Xdh
- Drosophila melanogaster (fruit fly): AOX4, AOX2, AOX1, AOX3, ry
- Caenorhabditis elegans (nematode): xdh-1
- Arabidopsis thaliana (thale cress): XDH1, XDH2
- Rattus norvegicus (rat): Xdh
- Danio rerio (zebrafish): xdh
- Oryza sativa japonica (Japanese rice): OsJ_11360

Cross-references
- GO: 0004854 0004855

References
- Ichida K et al. Cloning of the cDNA encoding human xanthine dehydrogenase (oxidase): structural analysis of the protein and chromosomal location of the gene. Gene 133:279-84 (1993) PMID:8224915
- Nishino T et al. Mammalian xanthine oxidoreductase - mechanism of transition from xanthine dehydrogenase to xanthine oxidase. FEBS J 275:3278-89 (2008) doi:10.1111/j.1742-4658.2008.06489.x
